Automatic matches of the figure's words to Homo sapiens gene names (unchecked): NFKB1, MAPK13, IL6, MAVS, MAPK14, MAPK11, MAPK12, IFNA1, IL1B, TNF

Caption: The proposed model for the mechanism through which wild-type (wt) and lab-attenuated rabies virus (RABV) infect astrocytes. During infection, lab-attenuated RABV produces double-stranded RNA (dsRNA), which is recognized by retinoic acid-inducible gene I (RIG-I)/melanoma differentiation-associated protein 5 (MDA5). Activation of mitochondrial antiviral-signaling protein (MAVS), the common adaptor protein for RIG-I and MDA5, leads to enhanced production of interferon, as well as some IFN-stimulated genes, which limit RABV replication and spread. MAVS activation stimulates the p38 and NF-κB signaling pathways and induces cytokine production in astrocytes. Inflammatory cytokines promote blood–brain barrier (BBB) permeability, enabling peripheral inflammatory cells and antibodies to infiltrate into the central nervous system, thereby facilitating RABV clearance. In contrast, wt RABV prevents activation of the MAVS signaling pathway by restricting dsRNA production.
Paper: Lab-Attenuated Rabies Virus Causes Abortive Infection and Induces Cytokine Expression in Astrocytes by Activating Mitochondrial Antiviral-Signaling Protein Signaling Pathway. Bin Tian, et al. Front Immunol. 2017;8:2011. PMC5785723, F8
Pathway figure: Proposed model for the mechanism through which wild-type (wt) and lab-attenuated rabies virus (RABV) infect astrocytes
